FRE7 (SGD:S000005512)
Organism: Saccharomyces cerevisiae S288C
Type: Gene Ontology causal activity model

Annotated activities:
- FRE7 has ferric-chelate reductase activity [PMID 17553781]
- FRE7 acts in copper ion import [PMID 17553781]
- FRE7 acts in iron ion transport [PMID 17553781]
Other statements:
- FRE7 (located in plasma membrane) [PMID 17553781]